Possible Caenorhabditis elegans genes, matched automatically to the figure's text: pnk-1, pnk-4, Y71H2AM.6, ppcd-1

Caption: A. Pantothenate and CoA biosynthesis metabolism map in KEGG. Green boxes indicate enzymes found in C. elegans.B. Pantothenate and CoA biosynthesis map in WormPaths.
Paper: WormPaths: Caenorhabditis elegans metabolic pathway annotation and visualization. Melissa D. Walker, et al. bioRxiv. 2020 Dec 23:2020.12.22.424026. PMC7781331, Figure 3
Pathway figure: WormPaths provides easy to navigate C
